Reaction: H+ + NADP+ + 2 Reduced ferredoxin <-> NADPH + 2 Oxidized ferredoxin (SABIO-RK)
Pathways: Steroid hormone biosynthesis
KEGG Reaction: R01195
MetaNetX Reaction: MNXR99609
MetaCyc Reaction: 1.18.1.2-RXN

Bacillus subtilis: ferredoxin---NADP+ reductase (EC 1.18.1.2), yumC (O05268). Source: Purification and characterization of ferredoxin-NADP+ reductase encoded by Bacillus subtilis yumC (PMID 15252706).
  - Oxidized ferredoxin + NADPH => Reduced ferredoxin + NADP+ + H+; cofactor FAD; pH 7, 24 °C; concentration(NADPH) 1e-05 M, concentration(Oxidized ferredoxin) 5e-08 to 2e-06 M, Km(Oxidized ferredoxin) 5.4e-07 ± 2e-07 M, concentration(unknown compound) 7.6e-09 M, kcat 35.4 ± 0.6 s^-1
Bos taurus: ferredoxin---NADP+ reductase (EC 1.18.1.2), FDXR (P08165). Source: Stripping down the mitochondrial cholesterol hydroxylase system, a kinetics study (PMID 15181009).
  - NADPH + Oxidized ferredoxin => NADP+ + H+ + Reduced ferredoxin; tissue adrenal gland; rate const. 5.9 s^-1, concentration(NADPH) 0.001 M, concentration(Enzyme) 1e-05 M, rate const. 44.9 s^-1
  - NADPH + Oxidized ferredoxin => NADP+ + H+ + Reduced ferredoxin; tissue adrenal gland; rate const. 17.4 s^-1, concentration(Enzyme) 1e-05 M, concentration(NADPH) 1e-05 M
  - NADPH + Oxidized ferredoxin => H+ + Reduced ferredoxin + NADP+; tissue adrenal gland; concentration(Enzyme) 2e-06 M, concentration(NADPH) 0.0004 M, rate const. 53.4 s^-1, concentration(Oxidized ferredoxin) 4e-06 M, rate const. 2.2 s^-1
  - NADPH + Oxidized ferredoxin => NADP+ + H+ + Reduced ferredoxin; tissue adrenal gland; rate const. 71.1 s^-1, concentration(NADPH) 0.0002 M, concentration(Oxidized ferredoxin) 4e-06 M, rate const. 5.6 s^-1, concentration(Enzyme) 2e-06 M
Spinacia oleracea: ferredoxin---NADP+ reductase (EC 1.18.1.2).
  - H+ + Reduced ferredoxin + NADP+ => NADPH + Oxidized ferredoxin; pH 8; concentration(NADP+) 1.6e-07 M, Km(Reduced ferredoxin) 1.7e-06 M, concentration(Reduced ferredoxin) 0 to 1e-05 M, Vmax 2.167e-05 mol s^-1 g^-1
  - NADP+ + H+ + Reduced ferredoxin => Oxidized ferredoxin + NADPH; pH 8; Km(Reduced ferredoxin) 4e-06 M, concentration(NADP+) 1.6e-07 M, Vmax 1e-05 mol s^-1 g^-1, concentration(Reduced ferredoxin) 0 to 4e-05 M
Spinacia oleracea: ferredoxin---NADP+ reductase (EC 1.18.1.2), PETH (P00455). Source: Interaction of NADPH and triazine dyes with ferredoxin-NADP+ oxidoreductase (PMID 3395627).
  - Oxidized ferredoxin + NADPH => H+ + Reduced ferredoxin + NADP+
  - NADPH + Oxidized ferredoxin => Reduced ferredoxin + NADP+ + H+; inhibited by Procion Red; rate law Competitive inhibition; pH 7.5; Km(NADPH) 3.3e-05 M, concentration(Procion Red) 0 to 1.2e-05 M, concentration(NADPH) 2e-05 to 0.0001 M, Ki(Procion Red) 1.1e-05 M
  - NADPH + Oxidized ferredoxin => Reduced ferredoxin + NADP+ + H+; rate law Inhibition; pH 7.5; concentration(NADPH) 0 to 0.00044 M, Ki(N-ethyl 5-phenylisoxazolium 3'-sulfonate) 0.0005 M, Kd(NADPH) 8e-05 M
Spinacia oleracea: ferredoxin---NADP+ reductase (EC 1.18.1.2), PETH (P00455). Source: Light modulation of chloroplast membrane-bound ferredoxin-NADP+ oxidoreductase (PMID 7451487).
  - Reduced ferredoxin + NADP+ + H+ => Oxidized ferredoxin + NADPH; tissue leaf; pH 7, 30 °C; concentration(Reduced ferredoxin) 5e-05 M, Km(NADP+) 7e-06 M
  - H+ + NADP+ + Reduced ferredoxin => Oxidized ferredoxin + NADPH; tissue leaf; pH 8, 30 °C; Km(NADP+) 1.2e-05 M, concentration(Reduced ferredoxin) 5e-05 M
  - Reduced ferredoxin + NADP+ + H+ => NADPH + Oxidized ferredoxin; tissue leaf; pH 9, 30 °C; concentration(Reduced ferredoxin) 5e-05 M, Km(NADP+) 1.1e-05 M
  - Reduced ferredoxin + NADP+ + H+ => Oxidized ferredoxin + NADPH; tissue leaf; inhibited by NH4Cl; pH 7, 30 °C; concentration(Reduced ferredoxin) 5e-05 M, Km(NADP+) 3.5e-05 M, concentration(NH4Cl) 0.005 M
  - NADP+ + Reduced ferredoxin + H+ => Oxidized ferredoxin + NADPH; tissue leaf; inhibited by NH4Cl; pH 8, 30 °C; concentration(NH4Cl) 0.005 M, concentration(Reduced ferredoxin) 5e-05 M, Km(NADP+) 5e-05 M
  - H+ + NADP+ + Reduced ferredoxin => NADPH + Oxidized ferredoxin; tissue leaf; inhibited by NH4Cl; pH 9, 30 °C; Km(NADP+) 5.5e-05 M, concentration(NH4Cl) 0.005 M, concentration(Reduced ferredoxin) 5e-05 M
  - Reduced ferredoxin + H+ + NADP+ => NADPH + Oxidized ferredoxin; tissue leaf; pH 8, 30 °C; Km(Reduced ferredoxin) 5e-07 M, concentration(NADP+) 0.0005 M
  - H+ + NADP+ + Reduced ferredoxin => Oxidized ferredoxin + NADPH; tissue leaf; inhibited by NH4Cl; pH 8, 30 °C; concentration(NADP+) 0.0005 M, Km(Reduced ferredoxin) 4e-06 M, concentration(NH4Cl) 0.004 M
Spinacia oleracea: ferredoxin---NADP+ reductase (EC 1.18.1.2), PETH (P00455), PETF (P00221). Source: Heparin inhibition of ferredoxin-NADP reductase in chloroplast thylakoid membranes (PMID 3970521).
  - NADP+ + H+ + Reduced ferredoxin => Oxidized ferredoxin + NADPH; inhibited by Heparin; rate law Competitive inhibition; pH 8; Km(Reduced ferredoxin) 4e-06 M, concentration(NADP+) 0.001 M, Ki(Heparin) 3e-07 M, concentration(Reduced ferredoxin) 2e-06 to 1e-05 M, concentration(Heparin) 0 to 0.0001 M
Spinacia oleracea: ferredoxin---NADP+ reductase (EC 1.18.1.2), PETH (P00455), FDX3 (P27788). Source: Comparison of the electrostatic binding sites on the surface of ferredoxin for two ferredoxin-dependent enzymes, ferredoxin-NADP(+) reductase and sulfite reductase (PMID 10506201).
  - H+ + NADP+ + Reduced ferredoxin => Oxidized ferredoxin + NADPH; tissue leaf; pH 8; concentration(NADP+) 1.6e-07 M, concentration(Reduced ferredoxin) 0 to 4e-05 M, Km(Reduced ferredoxin) 7.3e-06 M, Vmax 1.167e-05 mol s^-1 g^-1
Zea mays: ferredoxin---NADP+ reductase (EC 1.18.1.2), Q41736, PETF (P00221). Source: Biochemical and crystallographic characterization of ferredoxin-NADP(+) reductase from nonphotosynthetic tissues (PMID 11724563).
  - Oxidized ferredoxin + NADPH => H+ + NADP+ + Reduced ferredoxin; tissue root; cofactor FAD; recombinant; pH 7.3, 25 °C; concentration(NADPH) 0.0002 M, Kd(Oxidized ferredoxin) 1.5e-07 ± 1e-08 M, Km(Oxidized ferredoxin) 2.5e-06 ± 2e-07 M, concentration(Oxidized ferredoxin) 0 to 1e-05 M, kcat 115 ± 3 s^-1, kcat/Km(Oxidized ferredoxin) 4.6e+07 ± 4e+06 M^-1 s^-1
  - NADPH + Oxidized ferredoxin => H+ + Reduced ferredoxin + NADP+; tissue root; cofactor FAD
  - NADPH + Oxidized ferredoxin => Reduced ferredoxin + H+ + NADP+; tissue root; cofactor FAD